ywiB to argS operon
Bacillus subtilis 168, SubtiWiki

Genes in order:
1. ywiB (BSU_37340): unknown
2. argS (BSU_37330): arginyl-tRNA synthetase
